An enzyme class
Reactions measured:
- H2O + ADPribose <-> AMP + D-Ribose 5-phosphate
- H2O + ADP alpha-D-glucoside <-> AMP + D-Glucose 1-phosphate
- H2O + CDPribose <-> CMP + D-Ribose 5-phosphate
- H2O + GDPribose <-> D-Ribose 5-phosphate + GMP
- H2O + ADPmannose <-> AMP + D-Mannose 5-phosphate
- H2O + ADPribose <-> AMP + Ribose-phosphate

EC 3.6.1.13, ADP-ribose diphosphatase (SABIO-RK enzyme)
Other names: ADP-ribose ribophosphohydrolase; ADPribose pyrophosphatase; adenosine diphosphoribose pyrophosphatase; ADPR-PPase
Class: Hydrolases > Acting on acid anhydrides > In phosphorous-containing anhydrides